Pathway figure: Ubiquitin specific proteases in the immune microenvironment of prostate cancer: A new direction
Paper: Role of ubiquitin specific proteases in the immune microenvironment of prostate cancer: A new direction. Jinhui Guo, et al. Front Oncol. 2022;12:955718. PMC9339679, F3
Possible Homo sapiens genes, matched automatically to the figure's text: USP44, EZH2, CTNNB1, USP22, CD44, NANOG
Possible Mus musculus genes, matched automatically to the figure's text: Usp44, Ezh2, Ctnnb1, Usp22, Cd44, Nanog, oh

Caption: USPs-mediated tumor stemness and hypoxic microenvironment Under normoxic conditions, HIF-1α is degraded via the ubiquitin-proteasome pathway. USP22 enhances the stability and transcriptional activity of HIF-1α under hypoxia through deubiquitination and induces upregulation of HIF-1α downstream genes. USP22 maintains cancer stemness by regulating BMI1 and β-catenin pathways. Furthermore, USP44 promotes prostate cancer stemness by deubiquitinating EZH2.
